Gene cluster studied by experiment.
Organism: Nitrosospira multiformis
Genome: NC_007614.1, 254443-284481
Loci: Nmul_A0238-Nmul_A0262
Evidence: comparative genomics
PMID: 18390676

Genes in order:

NMUL_RS01260 (epsA), 1-804 (+): transcription factor, GerE
NMUL_RS01265, 797-2215 (+): transporter, TC 9.B.18.1.1
NMUL_RS01270 (epsL), 2430-3662 (+)
NMUL_RS01275 (epsD), 3904-4896 (+)
NMUL_RS01280 (epsE), 4925-5719 (+)
NMUL_RS01285 (epsF), 5734-7125 (+)
NMUL_RS01290 (epsG), 7146-8075 (+): signal transduction protein, CbiA
NMUL_RS01295, 8252-8695 (-)
NMUL_RS01300 (xrtB), 8631-9545 (+)
NMUL_RS01305 (epsI), 9548-10225 (+)
NMUL_RS01310, 10286-11749 (+)
NMUL_RS01315, 11797-13275 (+)
NMUL_RS01320, 13272-14396 (+): CAZyme, GT4
NMUL_RS01325, 14660-16978 (+): CAZyme, PL15
NMUL_RS01330, 17231-18052 (+)
NMUL_RS01335, 18592-19668 (+): CAZyme, GT4
NMUL_RS01340, 20055-20888 (+)
NMUL_RS01345, 21033-22055 (+)
NMUL_RS01350, 22078-23184 (+)
NMUL_RS01355, 23215-24081 (+)
NMUL_RS01365, 25230-26345 (+)
NMUL_RS01370 (galE), 26649-27710 (+)
NMUL_RS01375, 27812-29257 (+): signal transduction protein, AraC_binding
NMUL_RS15145, 29920-30039 (+)

Name of this entry: exopolysaccharide biosynthesis locus of Nitrosospira multiformis (PUL0259).